acephate
Mus musculus, Comparative Toxicogenomics Database, MeSH C001969

Interactions in context:
- methamidophos inhibits the reaction [acephate results in decreased activity of ACHE protein] (PMID 9074804)
- [acephate co-treated with vinclozolin] affects the expression of CYP1A1 protein (PMID 17686559)
- [fenarimol co-treated with acephate] affects the expression of CYP1A1 protein (PMID 17686559)
- [fenarimol co-treated with vinclozolin co-treated with acephate] affects the expression of CYP1A1 protein (PMID 17686559)
- [fenarimol co-treated with acephate] affects the expression of CYP1A2 protein (PMID 17686559)
- [fenarimol co-treated with vinclozolin co-treated with acephate] affects the expression of CYP1A2 protein (PMID 17686559)
- [acephate co-treated with vinclozolin] affects the expression of CYP2B1 protein (PMID 17686559)
- [fenarimol co-treated with acephate] affects the expression of CYP2B1 protein (PMID 17686559)
- [fenarimol co-treated with vinclozolin co-treated with acephate] affects the expression of CYP2B1 protein (PMID 17686559)
- [acephate co-treated with vinclozolin] affects the expression of CYP2B2 protein (PMID 17686559)
- [fenarimol co-treated with acephate] affects the expression of CYP2B2 protein (PMID 17686559)
- [fenarimol co-treated with vinclozolin co-treated with acephate] affects the expression of CYP2B2 protein (PMID 17686559)
- [acephate co-treated with vinclozolin] affects the expression of CYP2E1 protein (PMID 17686559)
- [fenarimol co-treated with acephate] affects the expression of CYP2E1 protein (PMID 17686559)
- [fenarimol co-treated with vinclozolin co-treated with acephate] affects the expression of CYP2E1 protein (PMID 17686559)
- [acephate co-treated with vinclozolin] affects the expression of CYP3A2 protein (PMID 17686559)
- [fenarimol co-treated with acephate] affects the expression of CYP3A2 protein (PMID 17686559)
- [fenarimol co-treated with vinclozolin co-treated with acephate] affects the expression of CYP3A2 protein (PMID 17686559)
